Possible Homo sapiens genes, matched automatically to the figure's text: MTOR, MDM2, EGFR, NEDD8, PTEN, VHL

Caption: NEDD8 regulates the ubiquitin-proteasome degradation pathways related to CRL and MDM2, and it realizes the regulation of proteins by promoting the NF-κB, PI3K/AKT/mTOR, Hippo-YAP and receptor tyrosine kinase signaling pathways. NEDD8 also inhibits MDM2-p53, HIF and other signaling pathways, which in turn affects DNA damage repair, the cell cycle and tumor development. HIF, hypoxia-inducible factor; CRL, cullin-ring ligase; EMT, epithelial to mesenchymal transition; NEDD8, neural precursor cell expressed developmentally downregulated 8; NAE, NEDD8-activating enzyme; NEDP1, NEDD8 protease 1; CSN, constitutive photomorphogenesis signalosome; PTEN, phosphatase and tensin homolog; VHL, von Hippel-Lindau; Mst1/2, mammalian sterile 20-like kinase 1/2; YAP, Yes-associated protein; MDM2, murine double minute 2; PI3K, phosphatidylinositol-3-kinase; AKT, protein kinase B; mTOR, mammalian target of rapamycin; LATS1/2, large tumor suppressor homolog 1/2; EGFR, epidermal growth factor receptor; TGFβRII, TGF-β type II receptor.
Paper: Targeting neddylation as a novel approach to lung cancer treatment (Review). Zhaochun Tian, et al. Int J Oncol. 2023 May;62(5). PMC10147314, F2
Pathway figure: NEDD8 regulates the ubiquitin-proteasome degradation pathways related to CRL and MDM2, and it realizes the regulation of proteins by promoting the NFKB, PI3K/AKT/mTOR, Hippo-YAP and receptor tyrosine kinase signaling pathways
